Left side:
- streptidine [streptidine(2+)]: CHEBI:184376; formula C8H20N6O4, charge 2; SMILES NC(=[NH2+])N[C@@H]1[C@@H](O)[C@H](NC(N)=[NH2+])[C@@H](O)[C@H](O)[C@H]1O
- ATP [ATP(4−)]: CHEBI:30616; formula C10H12N5O13P3, charge -4; SMILES Nc1ncnc2c1ncn2[C@@H]1O[C@H](COP(=O)([O-])OP(=O)([O-])OP(=O)([O-])[O-])[C@@H](O)[C@H]1O
Right side:
- 6-O-adenylylstreptidine [6-O-adenylylstreptidine(1+)]: CHEBI:184375; formula C18H31N11O10P, charge 1; SMILES NC(=[NH2+])N[C@@H]1[C@@H](O)[C@H](O)[C@@H](OP(=O)([O-])OC[C@H]2O[C@@H](n3cnc4c(N)ncnc43)[C@H](O)[C@@H]2O)[C@H](NC(N)=[NH2+])[C@H]1O
- diphosphate [diphosphate(3−)]: CHEBI:33019; formula HO7P2, charge -3; SMILES O=P([O-])([O-])OP(=O)([O-])O
Reaction SMILES (left to right): NC(=[NH2+])N[C@@H]1[C@@H](O)[C@H](NC(N)=[NH2+])[C@@H](O)[C@H](O)[C@H]1O.NC1=NC=NC2=C1N=CN2[C@@H]1O[C@H](COP(=O)([O-])OP(=O)([O-])OP(=O)([O-])[O-])[C@@H](O)[C@H]1O>>NC(=[NH2+])N[C@@H]1[C@@H](O)[C@H](O)[C@@H](OP(=O)([O-])OC[C@H]2O[C@@H](N3C=NC4=C3N=CN=C4N)[C@H](O)[C@@H]2O)[C@H](NC(N)=[NH2+])[C@H]1O.O=P([O-])([O-])OP(=O)([O-])O
Status: approved, chemically balanced.

Enzymes curated in Swiss-Prot (1 proteins, 1 organisms):
- Bacillus subtilis (strain 168): aadK, Aminoglycoside 6-adenylyltransferase (P17585; experimental; PMID:17609790)

Literature: PMID:17609790

These participants make up RHEA:69544: streptidine + ATP = 6-O-adenylylstreptidine + diphosphate
